Glyoxylate cycle in Oryza sativa subsp. japonica (Rice)

Class: Carbohydrate metabolism

Sub-pathway: (S)-malate from isocitrate
Step 1 of 2: Isocitrate lyase, gene ICL (Os07g0529000), UniProt Q6Z6M4, EC 4.1.3.1
  D-threo-isocitrate = glyoxylate + succinate [RHEA:13245] PMID:15944756
  Cofactors: Mg(2+)
  Location: Glyoxysome
  Function: Involved in storage lipid mobilization during the growth of higher plant seedling.
  Evidence for the pathway: curator inference
Step 2 of 2: Malate synthase, gene MS (Os04g0486950), UniProt Q7XUG1, EC 2.3.3.9
  glyoxylate + acetyl-CoA + H2O = (S)-malate + CoA + H(+) [RHEA:18181]
  Cofactors: Mg(2+)
  Location: Glyoxysome
  Evidence for the pathway: by sequence model
